A biochemical reaction

## Equation
Ethylbenzene + H2O + Acceptor <=> (S)-1-Phenylethanol + Reduced acceptor

## Compounds
H2O (C00001, H2O)
Acceptor (C00028)
Reduced acceptor (C00030)
Ethylbenzene (C07111, C8H10)
(S)-1-Phenylethanol (C11348, C8H10O)

## Substrate-product pairs
Ethylbenzene / (S)-1-Phenylethanol (RC00275)

## Pathways
Ethylbenzene degradation (map00642)
Metabolic pathways (map01100)
Microbial metabolism in diverse environments (map01120)
Degradation of aromatic compounds (map01220)

The reaction described above: ethylbenzene:(acceptor) oxidoreductase
KEGG reaction R05745

## Enzymes
ethylbenzene hydroxylase (EC 1.17.99.2)

## Orthologs
ethylbenzene hydroxylase subunit alpha (ebdA, K10700)
ethylbenzene hydroxylase subunit beta (ebdB, K17048)
ethylbenzene hydroxylase subunit gamma (ebdC, K17049)

## Cross-references
RHEA: 17900
